Roles of Autophagy signaling pathway in cancer in type 2 diabetes
Energy sensing pathways: bridging type 2 diabetes and colorectal cancer?. Juhong Yang, et al. J Diabetes Complications. ;31(7):1228-1236. PMC5501176, F4

Roles of Autophagy signaling pathway in cancer in type 2 diabetes. Autophagy has been found to limit inflammation, mitochondrial dysfunction and genome instability which are known promoters of cancer initiation. In type 2 diabetes, the high level of nutrition (glucose, FFA and amino acid) as well as increased level of ROS, insulin and IGF1, all contribute to the inhibition of autophagy, which may play key role in the initiation of cancer of type 2 diabetes. PRKA: AMP-activated protein kinase; IGF1: insulin growth factor-1; PI3K: Phosphatidylinositol 3-kinase; PDPK1: phosphoinositide-dependent kinase-1; AKT: proteinase kinase B; mTOR: mammalian target of rapamycin; ULK: Unc-51-Like kinases; IKBKB: I kappa B kinase; ROS: Reactive oxygen species; HIF1A: Hypoxia-inducible factor; VEGFA: VEGF, Vascular endothelial growth factor; LDH: Lactate dehydrogenase; SREBF: Sterol regulatory element-binding proteins; FASN: Fatty acid synthase; TSC: Tuberous sclerosis complex; BECN1: Beclin 1

Possible Homo sapiens genes, matched automatically to the figure's text: STK11, PDPK1, TSC2, TSC1, RHEB, RICTOR
Possible Mus musculus genes, matched automatically to the figure's text: Stk11, Pdpk1, Tsc2, Tsc1, Rheb, Rictor
